Peptidoglycan biosynthesis in Cyanothece sp. (strain PCC 7425 / ATCC 29141)

Class: Cell wall biogenesis

Member: UDP-N-acetylmuramate--L-alanine ligase, gene murC (Cyan7425_0897), UniProt B8HWY0, EC 6.3.2.8
  UDP-N-acetyl-alpha-D-muramate + L-alanine + ATP = UDP-N-acetyl-alpha-D-muramoyl-L-alanine + ADP + phosphate + H(+) [RHEA:23372]
  Location: Cytoplasm
  Evidence for the pathway: by sequence model
Member: UDP-N-acetylmuramoylalanine--D-glutamate ligase, gene murD (Cyan7425_0805), UniProt B8HW13, EC 6.3.2.9
  UDP-N-acetyl-alpha-D-muramoyl-L-alanine + D-glutamate + ATP = UDP-N-acetyl-alpha-D-muramoyl-L-alanyl-D-glutamate + ADP + phosphate + H(+) [RHEA:16429]
  Location: Cytoplasm
  Evidence for the pathway: by sequence model
